SynGO synapse annotation of Kcnc4
Organism: Rattus norvegicus
Type: Gene Ontology causal activity model
Rationale: Channel characterisation in Voltage-clamp of Kv3.4 channels expressed in HEK-cells. rule: NAS_MFCC-BP rationale: Protein has voltage-gated ion channel activity and is localized in teh presynaptic membrane (show with high-resolution technique). The inference to term 'voltage-gated ion channel activity involved in regulation of presynaptic membrane potential (GO:0099508)' is trivial and non-controversial. Pinf_CC: [Q63734] SyNGO ID 173 (PMID:15207333, EM). Experimental description: Identification of channels is performed in rats, see MM p.265: Tissue preparation. Neurons from the GP, STN, inferior colliculus and CA1 of hippocampus from young adult rats were acutely dissociated. For the functional aspects annotated here DNA was expressed in HEK cells, I assume this was DNA of the rat-isoform. 22/2/2017 Pim: -Species of Kv3.2 and Kv3.1 is not explicitly stated in the M&M. The authors dissect in vivo rat currents with heterologously expressed Kv3.2 and Kv3.1 and claim "Molecular, electrophysiological and pharmacological studies reported here suggest that a splice variant of the Kv3.4 subunit coassembles with Kv3.1 subunits in rat brain FS neurons.". Based on this a **rat** species is a safe assumption based on "author intent"

Annotated activities:
1. voltage-gated monoatomic ion channel activity involved in regulation of presynaptic membrane potential, enabled by Kcnc4 [author statement without traceable support, cell-based assay, over expression analysis, patch-clamp recording: PMID 12592408]

Gene products: Kcnc4